SPC3 (SGD:S000004056)
GO-CAM causal activity model. Organism: Saccharomyces cerevisiae S288C.

Annotated activities:
- SPC3 has no recorded molecular function [no data found: GO_REF:0000015]
- SPC3 acts in protein maturation [mutant phenotype: PMID 9148931]
- SPC3 acts in protein targeting to ER [mutant phenotype: PMID 9148931]
Other statements:
- SPC3 (located in endoplasmic reticulum) [high throughput direct assay: PMID 26928762]
- SPC3 (part of signal peptidase complex) [direct assay: PMID 8910564]